# Crb1-Mupp1-Pals1-Mpp4 complex

Organism: Mus musculus
Source: CORUM
Cell line: eye
Purification: anti bait coimmunoprecipitation
Reference: PMID 15316081

In Crb1-/- retinas before the onset of retinal degeneration, the complex between Mupp1, Pals1 and Mpp4 formed in the absence of Crb1, indicating that Crb1 is not essential for this interaction.

Subunits (4):
- Crb1 (crumbs family member 1, photoreceptor morphogenesis associated): Protein crumbs homolog 1
- Mpdz (multiple PDZ domain crumbs cell polarity complex component): Multiple PDZ domain protein
- Mpp4 (membrane protein, palmitoylated 4 (MAGUK p55 subfamily member 4)): MAGUK p55 subfamily member 4
- Pals1 (protein associated with LIN7 1, MAGUK family member): MAGUK p55 subfamily member 5

Functions: visual perception; anisotropic cell growth; cell-cell junction assembly; eye development; cell junction
